Reaction: H(+) [side 1] + ADP [side 1] + 3-(glutathion-S-yl)-3-methylhexan-1-ol [side 2] + phosphate [side 1] = ATP [side 1] + 3-(glutathion-S-yl)-3-methylhexan-1-ol [side 1] + H2O [side 1]
Mass and charge balanced. Transport between compartments.

The same reaction in each source database:
- ModelSEED: H2O [inside] + ATP [inside] + 3-(glutathion-S-yl)-3-methylhexan-1-ol [inside] = ADP [inside] + Phosphate [inside] + H+ [inside] + 3-(glutathion-S-yl)-3-methylhexan-1-ol [outside]

Names: ABC-type glutathione-S-conjugate transporter
EC numbers: 7.6.2.3 (ABC-type glutathione-S-conjugate transporter)
Source identifiers: ModelSEED rxn42890
MetaNetX MNXR198440
